Automatic matches of the figure's words to Homo sapiens gene names (unchecked): MICB, MICA, PRF1, ORAI1

Caption: Scheme of NK cell signaling after formation of immunological synapse (IS). Interaction of activating receptor with cognate ligand leads to phosphorylation of cytoplasmic tail and recruitment of PI3K [,]. Pathway (A) activation of PI3K and PLC lead to downstream signaling via MAPK and NFκB pathways, respectively, thus facilitating the production and secretion of cytokines, such as IFN-γ. Activation of MAPK signaling also contributes to MTOC migration and the polarization of lytic granules. Pathway (B). Conversion of phosphatidylinositol-4, 5-bisphosphate (PIP2) to phosphatidylinositol-3, 4, 5-triphosphate (PIP3) allows for subsequent generation of the secondary messenger inositol trisphosphate (IP3) via phospholipase C (PLC) []. IP3 contributes to the release of internal calcium stores from the smooth endoplasmic reticulum [], which in turn facilitates mitochondrial migration to IS and influx of extracellular calcium via the ORAI1 transporter [,]. Additionally, the microtubule organization center (MTOC) migrates towards the IS and allows for efficient transport of lytic granules (secretory lysosomes) to travel to the IS [,]. Lastly, lytic granules fuse with the NK cell membrane in a calcium-dependent manner and release perforin and granzymes into the IS []. These proteins form holes in the target cell membrane and induce apoptosis.
Paper: Aging of the Immune System: Focus on Natural Killer Cells Phenotype and Functions. Ashley Brauning, et al. Cells. 2022 Mar;11(6):1017. PMC8947539, F1
Pathway figure: Aging of the Immune System: Focus on Natural Killer Cells Phenotype and Functions
